Category: DNA Binding;TF Gene Candidate
Organism: Homo sapiens
Source: Lambert2018, tfcat annot

Members (9):
- E4F1, FEZF2, ID2, MTF2, PTCH1, SMARCAL1, SOX13, SRY, ZNF22